Catharine
KEGG compound C09129

Properties:
- Formula: C46H54N4O10
- Exact mass: 822.3840
- Mol weight: 822.94

Classification:
- Phytochemical compounds > Alkaloids > Alkaloids derived from tryptophan and anthranilic acid > Indole alkaloids

Cross-references:
- CAS: 1355-31-3
- PubChem: 11321
- ChEBI: 3470
- KNApSAcK: C00001705
- J-GLOBAL: J446.472I
